Sur2 subcomplex of mediator
Mus musculus, CORUM

Regulation of transcription by RNA polymerase II (Pol II) is controlled by specific combinations of sequence-specific, DNA binding regulatory transcription factors (TFs) bound to a gene's promoter and enhancer regions. These TFs interact with several multiprotein complexes that remodel the chromatin context of the promoter, integrate signals from multiple TFs to control the frequency of transcription initiation, and regulate the efficiency of transcription elongation. One such complex is the Mediator, an ~2-megadalton complex of 20 to 30 subunits that is believed to function as a molecular bridge by simultaneously interacting with both DNA-bound TFs and Pol II. In the absence of Sur2 murine Med100 and Med95 were reduced. The results suggest that the mammalian Mediator contains a Sur2 subcomplex that includes Sur2, Med100, and Med95. Several identical subunits appear in protein complexes like DRIP/ARC, CRSP, NAT, PC2, SMCC and Mediator, indicating that unique classes of transcription activators may share common sets or subsets of cofactors.

Functions: positive regulation of transcription, DNA-templated; protein binding; MAPK cascade; nucleus
Purification: coimmunoprecipitation
Reference: PMID 11934987

Subunits (3):
- Med16 (mediator complex subunit 16): Mediator of RNA polymerase II transcription subunit 16
- Med23 (mediator complex subunit 23): Mediator of RNA polymerase II transcription subunit 23
- Med24 (mediator complex subunit 24): Mediator of RNA polymerase II transcription subunit 24
